Automatic matches of the figure's words to Homo sapiens gene names (unchecked): CYP19A1, CYP17A1, CYP2B6, CYP21A2

Caption: The estradiol metabolic pathway. Estradiol is synthesized from cholesterol in a series of consecutive hydroxylation relations.
Paper: Multilocus analysis of SNP and metabolic data within a given pathway. Vessela N Kristensen, et al. BMC Genomics. 2006;7:5-5. PMC1382210, F1
Pathway figure: The estradiol metabolic pathway
